A KEGG ortholog group

Reactions catalysed
2-Hydroxy-5-methyl-1-naphthoate + 2 Reduced ferredoxin + 2 H+ + Oxygen <=> 2,7-Dihydroxy-5-methyl-1-naphthoate + 2 Oxidized ferredoxin + H2O (R10796)

Pathways
Biosynthesis of enediyne antibiotics (map01059)
Metabolic pathways (map01100)
Biosynthesis of secondary metabolites (map01110)

Modules
Neocarzinostatin naphthoate moiety biosynthesis, malonyl-CoA => 2-hydroxy-5-methyl-1-naphthoate => 2-hydroxy-7-methoxy-5-methyl-1-naphthoyl-CoA (M00830)

Functional classification
KEGG Orthology (KO) > Brite Hierarchies > Protein families: metabolism > Polyketide biosynthesis proteins
Enzymes > 1. Oxidoreductases > 1.14  Acting on paired donors, with incorporation or reduction of molecular oxygen > 1.14.15  With reduced iron-sulfur protein as one donor, and incorporation of one atom of oxygen into the other donor > 1.14.15.31  this ortholog
Polyketide biosynthesis proteins > Polyketide tailoring proteins > Oxygenase

Name of this ortholog: 2-hydroxy-5-methyl-1-naphthoate 7-hydroxylase
KEGG ortholog K20420
Symbol: ncsB3
EC: 1.14.15.31

Cross-references
COG: COG2124

References
Hang VT et al. In vivo characterization of NcsB3 to establish the complete biosynthesis of the naphthoic acid moiety of the neocarzinostatin chromophore. FEMS Microbiol Lett 311:119-25 (2010) doi:10.1111/j.1574-6968.2010.02075.x
